Organism: Prosthecochloris aestuarii (strain DSM 271 / SK 413)

Member: Triosephosphate isomerase, gene tpiA (Paes_1562), UniProt B4S9B0, EC 5.3.1.1
  D-glyceraldehyde 3-phosphate = dihydroxyacetone phosphate [RHEA:18585]
  Location: Cytoplasm
  Evidence for the pathway: by sequence model

Pathway: gluconeogenesis (carbohydrate biosynthesis) in Prosthecochloris aestuarii (strain DSM 271 / SK 413).
